CSNK1G2 (Homo sapiens): relations recorded in HumanCyc
The pairs below are inferred automatically from reactions and complexes. Any citations are for those, not for the pair itself.

CSNK1G2 catalyses a step that follows the step catalysed by OGA [PMID 11788610].